sperm surface protein Sp17
KEGG ortholog K25633
Symbol: SPA17

[Functional classification]
- KEGG Orthology (KO) > Brite Hierarchies > Protein families: signaling and cellular processes > Cilium and associated proteins
- Cilium and associated proteins > Motile cilia and associated proteins > Sperm associated proteins

[Genes in model organisms]
- Homo sapiens (human): SPA17
- Mus musculus (house mouse): Spa17
- Rattus norvegicus (rat): Spa17

[References]
- Lea IA et al. Cloning and sequencing of cDNAs encoding the human sperm protein, Sp17. Biochim Biophys Acta 1307:263-6 (1996) PMID:8688458
